Reaction: Sulfite + Sulfate transporter <-> Protein-Sulfite complex (SABIO-RK)

Escherichia coli: enzyme, cysZ (P0A6J3). Source: The Escherichia coli CysZ is a pH dependent sulfate transporter that can be inhibited by sulfite (PMID 24657232).
  - Sulfite + Sulfate transporter => Protein-Sulfite complex